guanosine nucleotides degradation I

Organism: Arabidopsis thaliana
Source: AraCyc PMN 17

Steps:
1. GMP + H2O => guanosine + phosphate (EC 3.1.3.5; RXN-7609)
   no enzyme is linked to this step in the database
2. H+ + H2O + guanosine => ammonium + xanthosine (EC 3.5.4.15; GUANOSINE-DEAMINASE-RXN)
   enzyme: guanosine deaminase, encoded by AT3G05300, AT5G28050
3. xanthosine + H2O => D-ribofuranose + xanthine (EC 3.2.2.1; RXN0-363)
   enzyme: xanthosine nucleosidase, encoded by URH1 (AT2G36310); evidence: PMID 21235647, 19293370. Note: Uridine ribohydrolase, a critical enzyme for uridine degradation, has only been recently cloned from Arabidopsis An in vitro assay with the recombinant protein revealed that uridine is the preferred substrate CITS: [19293370]|.. xanthosine was also somewhat favored with a maximal catalytic activity only about 6-fold lower than for uridine [PMID 21235647]. Inosine was hydrolyzed at a much lower rate, and adenosine was even less effective as a substrate. NSH1/URH1 can also act on methyluridine [PMID 21235647]. Cytidine was not metabolized as a substrate [PMID 19293370]. Arabidopsis NSH1 over-expression mutants have an increased capability to degrade imported uridine. miRNA- repressed mutants had decreased ability to degrade uridine [PMID 19293370].
4. xanthine + NAD+ + H2O <=> urate + NADH + H+ (EC 1.17.1.4; RXN0-901)
   enzyme: xanthine dehydrogenase, encoded by AT4G37500, AT4G31196, AT3G04390, AT4G02180, AT4G34900
   enzyme: xanthine dehydrogenase, encoded by AT4G34890; evidence: PMID 14726515. Note: Arabidopsis has two xanthine dehydrogenase genes, AtXDH1 (At4G34890) and AtXDH2 (At4G34900) that are tandemly duplicated and highly homologous. Both genes are ubiquitously expressed, with AtXDH1 showing altered transcript level in response to aging, senescence, salt and cold stress, and ABA treatment. Both proteins contain a N-terminal domain for binding of two iron-sulfur clusters of the [2Fe-2S] type, followed by a FAD/NAD binding domain, and a C-terminal Moco binding domain. Heterologous expression and characterization of AtXDH1 indicated it is a strict dehydrogenase, not an oxidase. NAD+ but not molecular oxygen acted as the electron acceptor. The enzyme efficiently catalyzes the oxidation of both hypoxanthine and xanthine.

Genes (16): AT3G05300, AT5G28050, URH1, AT4G37500, AT4G31196, AT3G04390, AT4G02180, XDH1, XDH2, AT2G38680, AT2G23890, AT4G14930, AT1G75210, AT5G48960, AT1G72880, SAL1

Identifier: PWY-6607
Pathway class: Guanosine Nucleotide Degradation
Part of: superpathway of guanosine nucleotides degradation (plants)
Linked pathways: urate -> urate conversion to allantoin I
References: PMID 14726515

Summary:
Supporting evidence for this pathway in Arabidopsis thaliana col: This pathway is on the list of Common Viridiplantae Pathways (CVP) generated for the COMET project, which includes pathways that are thought to be present in all or most Viridiplantae species including algae. All UPP pathways are automatically imported into databases regardless of Pathologic predictions. Summary from MetaCyc: General Background The distinction between nucleoside degradation and salvage is not always straight forward. A general rule is that degradation pathways start with the nucleotide forms and convert them to simpler forms, eventually leading to complete mineralization, while salvage pathways start with either the nucleoside or the free base form, and convert those to the nucleotide forms. Nucleotide recycling is achieved by a combination of both types - a nucleotide is partially degraded via a degradation pathway, but the products are shuttled into a salvage pathway rather then towrds complete mineralization. About This Pathway In most plants, purine nucleotides are completely degraded to CO2 and ammonia via the ureides (S)-(+)-allantoin and allantoate. This degradation proceeds via the intermediates xanthine and urate. The initial step of GMP degradation in this pathway is the conversion of GMP to guanosine, which is degraded to xanthine via xanthosine. A different route from guanosine to xanthine is described in pathway guanosine nucleotides degradation II. Studies in tea leaves and cultured Catharanthus roseus cells showed that guanosine deaminase activity was much higher than that of guanine deaminase, indicating that degradation of GMP via the pathway depicted here is likely to be the major route in this plant. However, the guanosine deaminase enzymatic activity has not been reported from other sources. Regardless of the exact steps leading to its formation, xanthine is converted to urate by xanthine dehydrogenase [PMID 14726515], and the latter is converted to (S)-(+)-allantoin as described in urate conversion to allantoin I.
